vanoxerine
Rattus norvegicus, Comparative Toxicogenomics Database, MeSH C043425

Vanoxerine results in increased expression of protein:
- Fos (PMID 10904129)

Vanoxerine affects the expression of protein:
- Pdyn (PMID 14997015)

Vanoxerine results in decreased activity of protein:
- Slc6a3 (PMID 18561912)

Interactions in context:
- vanoxerine affects the reaction [Cocaine affects the expression of SLC6A3 protein] (PMID 11249581)

Effects on cell and tissue processes:
- vanoxerine inhibits the reaction [Amphetamine promotes the reaction [[Oxygen deficiency co-treated with Glucose deficiency] results in increased dopamine secretion]], in Brain (PMID 23791835)
- vanoxerine inhibits the reaction [Rotenone results in increased response to oxidative stress], in PC12 Cells (PMID 18579341)
